MNXR192236: reaction in the MetaNetX namespace

Reaction: FADH2 + (2E)-5-Methylhexa-2,4-dienoyl-CoA + 2 H(+) = FAD + 5-Methylhex-4-enoyl-CoA
Mass and charge balanced.
EC numbers: 1.3.99.-

The same reaction in each source database:
- KEGG R08092: 5-Methylhex-4-enoyl-CoA + FAD <=> (2E)-5-Methylhexa-2,4-dienoyl-CoA + FADH2
